MNXR114021: reaction in the MetaNetX namespace

Reaction: (E)-caffeate + H(+) + shikimate = 5-O-[(E)-caffeoyl]-shikimate + H2O
Mass and charge balanced.
Compounds:
- (E)-caffeate (MNXM1370997; chebi:57770), C9H7O4, charge -1, SMILES O=C([O-])/C=C/C1=CC(O)=C(O)C=C1
- H(+) (MNXM1; mnx:PROTON), H, charge 1, SMILES [H+]
- shikimate (MNXM602; chebi:36208), C7H9O5, charge -1, SMILES O=C([O-])C1=C[C@@H](O)[C@@H](O)[C@H](O)C1
- 5-O-[(E)-caffeoyl]-shikimate (MNXM4499; chebi:91005), C16H15O8, charge -1, SMILES O=C(/C=C/C1=CC=C(O)C(O)=C1)O[C@@H]1CC(C(=O)[O-])=C[C@@H](O)[C@H]1O
- H2O (WATER; mnx:WATER), H2O, charge 0, SMILES [H]O[H]
EC numbers: 3.1.1.-

The same reaction in each source database:
- KEGG R10701: 5-O-Caffeoylshikimic acid + H2O <=> Caffeate + Shikimate
- Rhea 49264: 5-O-[(E)-caffeoyl]-shikimate + H2O = shikimate + (E)-caffeate + H(+)
- ModelSEED rxn40440: H2O + 5-O-Caffeoylshikimic acid = H+ + Shikimate + Caffeate
